Type: complex
Organism: Homo sapiens

Targets:
- [this complex] up-regulates Meiotic_recombination (phenotype) (indirect). PMID 21242291

Regulator: RAD21L Cohesin complex
Identifier: SIGNOR-C355
Members: SMC1A, RAD21L1, STAG3, SMC3